N(7)-methylguanine-tRNA biosynthesis in Ruegeria pomeroyi (strain ATCC 700808 / DSM 15171 / DSS-3) (Silicibacter pomeroyi)

Class: tRNA modification

Member: tRNA (guanine-N(7)-)-methyltransferase, gene trmB (SPOA0014), UniProt Q5LLK8, EC 2.1.1.33
  guanosine(46) in tRNA + S-adenosyl-L-methionine = N(7)-methylguanosine(46) in tRNA + S-adenosyl-L-homocysteine [RHEA:42708]
  Function: Catalyzes the formation of N(7)-methylguanine at position 46 (m7G46) in tRNA.
  Evidence for the pathway: by sequence model
